MOB1B: pathway-derived functional interactions
Reactome functional interaction network. Organism: Homo sapiens.

MOB1B acts on [catalysis] WWTR1, YAP1.
MOB1B is acted on by [activation] AMOT, AMOTL1, AMOTL2.
MOB1B is acted on by [catalysis] SAV1, STK3, STK4.
MOB1B is functionally linked, without direction, to [same complex, shared input] LATS1, LATS2.